Proposed metabolic versatility of Aarhus Bay M5 ANME-1
Cryptic CH4 cycling in the sulfate–methane transition of marine sediments apparently mediated by ANME-1 archaea. F. Beulig, et al. ISME J. 2019 Feb;13(2):250-262. PMC6331549, F6

Proposed metabolic versatility of Aarhus Bay M5 ANME-1. a During AOM (reversal of the methanogenesis pathway, red box), ANME-1 cells supply reducing equivalents (symbolized by electrons [e−]) to sulfate-reducing partner organisms via direct electron transfer (blue box). b During methanogenesis, partner organisms supply reducing equivalents from organic C oxidation to ANME-1 cells via hydrogen, different C substrates, and/or direct electron transfer (purple boxes). Abbreviations for enzymes and co-factors: H4-MPT, tetrahydromethanopterin; CoB-SH, coenzyme B; CoM-SH, coenzyme M; MP, methanophenazine Fd, ferredoxin; F420, coenzyme F420; Fmd, formyl-methanofuran dehydrogenase; Ftr, formylmethanofuran--tetrahydromethanopterin N-formyltransferase; Mch, methenyl-H4-MPT cyclohydrolase; Mtd, F420-dependent methylene H4-MPT dehydrogenase; Mer, F420-dependent methylene-H4-MPT reductase; Mtr, Na+-translocating methyl-H4-MPT:coenzyme M methyltransferase; Mrp, multicomponent Na+:H+ antiporter; Hdr, heterodisulfide reductase; FrhB, F420-reducing hydrogenase subunit B; Nuo, NADH/F420-H2 dehydrogenase-like membrane complex; Fla, flagella; Cyt × 4–10, c-type cytochromes with up to 10 haem binding motifs (CxxCH []); Mbh, membrane bound [NiFe] hydrogenase; Cdh, CO dehydrogenase; Acs, acetyl-CoA synthase; Fdo, formate dehydrogenase; Aor, aldehyde:ferredoxin oxidoreductases; GlcD, cytoplasmic FAD-containing dehydrogenase; Atp, V/A-type H+/Na+-transporting ATPase. Other genes detected in the ANME-1 draft genome are listed in Table and the Supplementary Data Set
